A KEGG ortholog group

Functional classification:
Enzymes > 1. Oxidoreductases > 1.- > 1.-.- > 1.-.-.-

Name of this ortholog: F420H(2)-dependent quinone reductase
KEGG ortholog K00540
Symbol: fqr
EC: 1.1.98.-

Genes in model organisms:
Mycobacterium tuberculosis H37Rv: Rv1261c, Rv1558, Rv3178, ddn
